BCL2 (Homo sapiens): relations recorded in Comparative Toxicogenomics Database (part 2 of 2)
Pathway Commons computed the links between genes from records about chemicals. Many just mean that two genes share a chemical or a treatment in the cited papers.

BCL2 is affected by betulin [PMID 33181113]; betulinic acid [PMID 30136359, 33181113]; bicalutamide [PMID 11845989, 28500234]; biochanin A [PMID 12791511]; birabresib [PMID 30647404, 33806232]; bis(2-chloroethyl) sulfide [PMID 9302645, 9665388, 11428642]; bis(2-ethylhexyl) phthalate [PMID 22155658, 26678702, 31163220, 31211961, 32050098, 35659966 and 3 more]; bisphenol A [PMID 11906184, 15461258, 16909604, 19270784, 19796866, 21277958 and 63 more]; bleomycin A2 [PMID 26800624]; boric acid [PMID 34175401]; bortezomib [PMID 15131062, 15173093, 15781649, 16022909, 16118318, 16446371 and 11 more]; brassinin [PMID 24747292]; brassinolide [PMID 17557751, 20833159]; brazilin [PMID 28063998]; brucine [PMID 16443926]; bucladesine [PMID 10697531, 16822680]; budesonide [PMID 15475437]; bufalin [PMID 7658701, 27444971]; buprofezin [PMID 36287832]; butanal [PMID 26079696]; butyric acid [PMID 37414240]; cadmium atom [PMID 11781163, 19135140, 20455018, 21694771, 22356713, 23577223 and 19 more]; cadmium dichloride [PMID 11341981, 15501611, 17499415, 17706638, 21262342, 21420465 and 23 more]; cadmium sulfide [PMID 27866839]; cafestol [PMID 21334318].
BCL2 is affected by cajanol [PMID 20638373]; calcidiol [PMID 21542014]; calciol [PMID 18628207]; calcitriol [PMID 8593782, 9528999, 10614618, 10713328, 12479363, 15955619 and 4 more]; calcium oxalate [PMID 34333021]; calycosin-7-O-beta-D-glucoside [PMID 36812960]; camalexin [PMID 23339777]; camptothecin [PMID 9664115, 10692111, 19481069, 24726431, 36394428]; cannabidiol [PMID 27932991, 31349651, 33244087, 34575494, 36810933, 36988283]; cantharidin [PMID 16117893, 27113412, 33152469, 35398186]; capillarisin [PMID 24333736]; capsaicin [PMID 11275362, 15595419, 17295509, 17306913, 17505005, 18405923 and 7 more]; carbidopa [PMID 34560070]; carboplatin [PMID 9664115, 15576332, 15996812, 17404015]; carboxy-PTIO [PMID 16980304]; carmustine [PMID 15332326, 16187019, 20920327]; carnosic acid [PMID 25446857, 26577515, 26686574, 28918123, 30707903]; carnosine [PMID 30802477]; caryophyllene [PMID 32359221, 34318533]; casticin [PMID 27862857, 29098808]; catalpol [PMID 37436358]; celastrol [PMID 21466843]; celecoxib [PMID 15688368, 15911099, 16391871, 17342322, 17612393, 26586936]; ceric oxide [PMID 24987704]; ceritinib [PMID 35803438].
BCL2 is affected by cetrorelix [PMID 21062912]; chalcones [PMID 23562496, 30576621, 32856275]; chelator [PMID 30911355]; chelerythrine [PMID 31151226]; chelidonine [PMID 25265580]; chlorambucil [PMID 8822937, 11699414]; chloroquine [PMID 27180204]; chlorpyrifos [PMID 18155347, 27117976, 27905518, 29859868, 30990955, 31479757 and 11 more]; chromium(3+) trichloride [PMID 14741615]; chromium(6+) [PMID 22666341, 25448439, 29069462]; chrysazin [PMID 21126053]; chrysin [PMID 25770930]; cidofovir anhydrous [PMID 12700662]; ciglitazone [PMID 15492468]; cilnidipine [PMID 36207783]; cilostazol [PMID 16822680, 20131233]; cimetidine [PMID 20127008]; cinnamaldehyde [PMID 15566391, 15964311, 17510524]; ciprofloxacin [PMID 12063570]; cisplatin [PMID 9664115, 10891529, 12690470, 14512787, 15645133, 16082193 and 62 more]; citric acid [PMID 16624386, 27021274]; cladribine [PMID 15582267]; clionasterol [PMID 14612938, 31112703]; clorgyline [PMID 35202708]; cobalt atom [PMID 21598295, 34157415].
BCL2 is affected by cobalt dichloride [PMID 14741615, 16827160, 17786326, 19128456, 19520152, 22343435 and 2 more]; colforsin daropate hydrochloride [PMID 37544576]; colistin [PMID 28465020, 30138604, 34560125, 35378205]; copper(II) chloride [PMID 21911303]; copper(II) oxide [PMID 25701151, 32285662]; copper(II) sulfate [PMID 14513838, 19549813, 25216733, 29569195, 30431687, 30543957 and 1 more]; coptisine [PMID 30472432]; cordycepin [PMID 21310227, 28987792, 30529626, 33014856]; corosolic acid [PMID 28506699]; coumarin [PMID 15964220, 32578917]; coumarins [PMID 25231984]; coumestrol [PMID 19167446, 20623010, 28986287]; crocidolite asbestos [PMID 22608188]; crocin-1 [PMID 32886819]; crystal violet [PMID 27373978]; cucurbitacin E [PMID 27106530, 27363783]; cudraflavone B [PMID 23881456]; curcumin [PMID 12497104, 14724571, 16023083, 16219905, 16243823, 17096185 and 30 more]; cycloheximide [PMID 11726273]; cyclophosphamide [PMID 14503796, 15582267, 16322899, 21182165]; cyclosporin A [PMID 12086014, 22343435, 24244623, 27989131, 32569592, 35033536]; cyfluthrin [PMID 31330490]; cylindrospermopsin [PMID 23726867, 34687773]; cypermethrin [PMID 20965546, 27704156, 32028016]; cytarabine [PMID 1450413, 9295281, 12853972, 16129037, 17490525, 21182165].
BCL2 is affected by cytochalasin B [PMID 27640744]; daidzein [PMID 12791511]; daunorubicin [PMID 19421372, 19918366, 21302442, 21720514, 27780733]; decabromodiphenyl ether [PMID 26206603, 35950316]; deferiprone [PMID 33285147]; deguelin [PMID 19365708, 22623043, 26592500, 29512685]; dehydrocostus lactone [PMID 37142148]; delphinidin [PMID 15740068, 19818742, 29451351, 30365941, 33955636]; deltamethrin [PMID 32800223]; demethoxycurcumin [PMID 34291863]; demethoxyfumitremorgin C [PMID 28359723]; deoxynivalenol [PMID 17166419, 22269384, 25701311, 29109043, 35817260, 37120089]; desferrioxamine B [PMID 33962019, 35690295]; desloratadine [PMID 36617552]; dexamethasone [PMID 11319611, 15867202, 21182165, 21244764, 21420233, 21940343 and 1 more]; diallyl disulfide [PMID 14522920, 16052692, 17647244, 30677442]; diallyl trisulfide [PMID 17513609, 19823037, 20055834, 22578287, 22595511, 23754639 and 4 more]; diazinon [PMID 27920530]; dibenziodolium [PMID 31151226]; dibenzoylmethane [PMID 16051634]; dibutyl phthalate [PMID 21266533, 35487445]; dichromium trioxide [PMID 26086747]; diclofenac [PMID 29027214]; dicrotophos [PMID 28302478]; dieckol [PMID 33051972, 36683349].
BCL2 is affected by diepoxybutane [PMID 29792945]; diethyl maleate [PMID 33545341]; diethyl sulfate [PMID 23830811]; diglyceride [PMID 9295281]; dihydroactinidiolide [PMID 33617922]; diiodine [PMID 17173243]; dimethomorph [PMID 35564597]; dimethylarsinous acid [PMID 30262279]; dioscin [PMID 22334414, 29990575, 33359023]; diosgenin [PMID 16331273]; dioxygen [PMID 11042672, 23452621, 24860939, 25472572, 25937560, 26476374 and 7 more]; disodium selenite [PMID 28757135, 34520753]; disulfiram [PMID 21911303, 23033007, 24126434]; dithionite(2-) [PMID 33617922]; docosahexaenoic acid [PMID 11090257, 19015929, 19116882]; domoic acid [PMID 18293405]; dopamine [PMID 17603292, 28980048]; dorsomorphin [PMID 27188386, 31900833, 33002460, 35524978, 36843289]; doxorubicin [PMID 8781438, 9815696, 11291592, 11779855, 12505058, 14736733 and 93 more]; drimenol [PMID 30935903]; edelfosine [PMID 9295281, 12421819]; ellagic acid [PMID 22386815, 35179410]; ellipticine [PMID 16027529]; embelin [PMID 24694877]; emodin [PMID 19549930, 23848338, 27032576].
BCL2 is affected by endosulfan [PMID 10821422, 29705383]; entinostat [PMID 26272509, 27188386]; epichlorohydrin [PMID 29792945]; eriocitrin [PMID 34724282]; erlotinib hydrochloride [PMID 23894143, 29274334]; esculetin [PMID 24995577, 26388407, 31313495]; estramustine [PMID 11763419]; estrogen [PMID 8758925, 10542244, 12070310, 12086670, 12789290, 15920759 and 10 more]; ethanol [PMID 15353170, 19429258, 21234782, 21410490, 21878650, 22535522 and 13 more]; ethidium [PMID 15897899]; etodolac [PMID 16046235, 16104877]; etoposide [PMID 9815696, 12063570, 33148531]; eugenol [PMID 21939359]; farrerol [PMID 35833306]; fenbendazole [PMID 35569513]; fenhexamid [PMID 23052036, 33484789]; fenitrothion [PMID 21298709]; fenofibrate [PMID 15843896]; fenpyroximate [PMID 36933581]; fenvalerate [PMID 28949029]; ferric oxide [PMID 33554279]; ferrosoferric oxide [PMID 30098274]; fingolimod hydrochloride [PMID 28662296]; fipronil [PMID 21296133]; fisetin [PMID 26884726, 28181380].
BCL2 is affected by flavanones [PMID 25446852]; flavones [PMID 20674374]; fluazinam [PMID 21907236]; flubendazole [PMID 32652169]; flucytosine [PMID 15592511]; fludioxonil [PMID 23052036]; flumethrin [PMID 34142587]; folic acid [PMID 16611376, 27113042, 28639913, 29250709, 30581319, 31721048 and 1 more]; folpet [PMID 35564597]; formaldehyde [PMID 16888403, 20347000, 24140967, 37263556]; formononetin [PMID 23867903, 34077701]; formoterol fumarate [PMID 14687023]; fructose [PMID 31655124]; fucoxanthin [PMID 35266250]; fulvestrant [PMID 10545406, 15870704, 20305694, 31601247, 31945389, 33484789]; fumonisin B1 [PMID 31891755, 33905761, 36397609]; gadolinium atom [PMID 34878122]; galangin [PMID 25450235]; gallic acid [PMID 19723098, 21420233, 22245431]; gamma-tocopherol [PMID 31587439]; ganciclovir [PMID 15592511]; garcinol [PMID 16052481]; gardenin B [PMID 27423764]; geldanamycin [PMID 15781649, 28673683, 37586545]; gemcitabine [PMID 15476743, 15645133, 15770523, 16929163, 20523344, 21570961].
BCL2 is affected by genistein [PMID 12791511, 15288519, 15907805, 15955619, 19497411, 20219070 and 2 more]; geraniol [PMID 21371438, 29745075, 30506710]; geranyl acetate [PMID 29745075]; gingerol [PMID 18030663, 19481070, 25034532, 27451028, 28249781]; ginkgetin [PMID 25968939]; glabridin [PMID 36029289]; gliclazide [PMID 18088078]; glucocorticoid [PMID 15748212]; glucoside [PMID 33422634]; glutathione [PMID 17640567, 24036456, 34904774]; glycine betaine; glycyrrhizinic acid [PMID 35844403]; gold molecular entity [PMID 20209498]; graphene oxide [PMID 30239936, 32070776]; graphite [PMID 25446327]; guggulsterone [PMID 15322087]; hemin [PMID 27815112]; heparin [PMID 11787776, 15205081, 15671997, 26677073]; hesperetin [PMID 15975156, 22142698, 31153982, 37487865]; hexachlorocyclohexane [PMID 14688026, 18174961]; hexadecanoic acid [PMID 15945276, 32369900, 33736254]; homocysteine [PMID 16757814, 29250709]; homoeriodictyol [PMID 29902531]; hydrazone [PMID 30843494]; hydrogen peroxide [PMID 8781438, 12672908, 14505808, 15142122, 16157298, 16249675 and 40 more].
BCL2 is affected by hydroquinone [PMID 23288922, 27515134, 27606422, 28843007, 28983606, 33771647 and 4 more]; hydroxamic acid [PMID 25824412, 26088127]; hydroxychloroquine [PMID 36843289]; hydroxytyrosol [PMID 12482581]; hyperforin [PMID 30481499]; hypoxanthine [PMID 21396949]; icariin [PMID 25472572]; icariside II [PMID 22687635]; idelalisib [PMID 31445927]; imatinib methanesulfonate [PMID 23994742]; imiquimod [PMID 20033192]; indirubin [PMID 25789073]; indole-3-methanol [PMID 15811958, 16082211]; indometacin [PMID 10785260, 11721434, 18678619, 19220725, 28628672, 29027214 and 1 more]; iohexol [PMID 36207783]; irinotecan [PMID 15754201, 16391804]; iron molecular entity [PMID 28483490]; iron(2+) sulfate (anhydrous) [PMID 33554279]; isocarbophos [PMID 20688129]; isoflavones [PMID 18640131]; isoliquiritigenin [PMID 23747687]; isoniazide [PMID 20433247, 31332904]; isoquercitrin [PMID 30597948]; isoquinoline-1,5-diol [PMID 10713328]; isorhamnetin [PMID 22992727].
BCL2 is affected by isotretinoin [PMID 16109544, 16909596, 18652567, 21159604, 27606422]; isovitexin 8-C-beta-glucoside [PMID 21803027, 29849451, 30496626, 32749121]; ivermectin [PMID 34904774]; juglone [PMID 31916655]; kaempferol [PMID 19028473]; kahweol [PMID 31306736]; ketamine [PMID 33536391, 36305173, 36907275]; ketoconazole [PMID 21542014, 31629065]; lactacystin [PMID 18544562]; lapatinib [PMID 29387217, 32890875]; lead diacetate [PMID 23146751, 26498409, 26542248, 29797346, 32116774]; lead(0) [PMID 22129743, 24960059, 29630945, 30738203, 31539617, 32976933]; lead(II) chloride [PMID 24419708]; leptomycin B [PMID 14592536]; levamisole [PMID 11139434]; levonorgestrel [PMID 16019350]; lificiguat [PMID 19481069]; lignan [PMID 26620693]; limonene [PMID 12921557]; linalool [PMID 28567457]; linsidomine [PMID 12880480, 16291239, 23174672]; lipopolysaccharide [PMID 11805214, 12704018, 16822680, 20166893, 21299906, 21504754 and 22 more]; lipoxin A4 [PMID 23063943]; liraglutide [PMID 31173752]; lisinopril dihydrate [PMID 10075388].
BCL2 is affected by lithium chloride [PMID 17404573, 18830594, 19101580]; lonafarnib [PMID 15090542, 16118318]; loperamide [PMID 34719826]; lovastatin [PMID 10473109, 11178870, 12094262]; lupeol [PMID 27235710, 30506710, 31112703]; lutein [PMID 17455471]; luteolin [PMID 19557821, 25448439, 27474067, 32268164]; luteolin 7-O-beta-D-glucoside [PMID 31157476, 31381935, 34165247]; madecassoside [PMID 37087747]; magnesium oxide [PMID 27920530]; malaoxon [PMID 30673264]; malathion [PMID 30673264, 30769050]; malvidin [PMID 15964118]; mancozeb [PMID 27235710, 35564597]; maneb [PMID 18266926]; manganese(II) chloride [PMID 28856835, 30578841]; mangiferin [PMID 21420233]; mebendazole [PMID 18667591]; mechlorethamine [PMID 16738803, 22285227]; meglumine amidotrizoate [PMID 17173243]; melamine [PMID 22915474]; melatonin [PMID 9649124, 10965999, 12220328, 14690559, 16499559, 18078454 and 6 more]; melittin [PMID 21456063, 22027265, 29387245, 37678661]; melphalan [PMID 22285227]; memantine [PMID 29226720].
BCL2 is affected by menadione [PMID 19082730, 19265712, 25005833]; mercaptopurine [PMID 21182165]; mercury dichloride [PMID 11068922, 21373768, 24751971, 25600690, 37172713]; metformin [PMID 21388661, 29226720, 29309887]; methamphetamine [PMID 11457507, 15276877, 19149911, 23820845, 26524635, 26923100 and 7 more]; methotrexate [PMID 17132110, 18803016, 21182165, 23406595, 23792648, 23799623 and 7 more]; methoxsalen [PMID 22743290, 22796345]; methyl 4alpha-methylergost-8,24(28)-diene-3,11-dion-26-oate [PMID 20557081]; methyl caffeate; methyl methanesulfonate [PMID 30581319]; methylarsonous acid [PMID 22015448]; methylglyoxal [PMID 26577515, 30447388, 31254498, 34455488]; methylisothiazolinone [PMID 29110394]; methylmercury chloride [PMID 28001369]; methylmercury compound [PMID 21549813, 31400064, 35373622]; methylparaben [PMID 28382686]; metiram [PMID 32800223]; metrafenone [PMID 35564597]; mevalonic acid [PMID 11178870, 12094262]; microcystin-LR [PMID 16624733, 18214937, 23891578, 24594009, 25410294, 26506538 and 4 more]; mifepristone [PMID 16009178, 16525653, 16638347, 21244764]; minocycline [PMID 20606027]; mitomycin C [PMID 11867586, 15793875, 19757172, 19834285]; mitoxantrone [PMID 8219202, 15582267]; momelotinib [PMID 27470402].
BCL2 is affected by mono(2-ethylhexyl) phthalate [PMID 12927354, 24706461, 26597031, 33159713, 35861251]; monobenzyl phthalate [PMID 35487445, 35861251]; monoethyl phthalate [PMID 35861251]; morin [PMID 28689916]; morphine [PMID 10534122, 12196588, 12927789, 17542780, 19292871, 20190558 and 1 more]; morusin [PMID 33035517]; mycophenolic acid [PMID 16505121, 21396949, 35321622]; myricetin [PMID 15748703, 29698783]; myricitrin [PMID 23639522]; myristicin [PMID 29174417]; nabumetone [PMID 16019514]; naloxone [PMID 12927789]; naphthalene [PMID 14595851]; naphthalenes [PMID 17224139]; naringin [PMID 28422390]; nerolidol [PMID 35357761]; nickel atom [PMID 20577783, 23776134, 31953414, 36073959]; nickel dichloride [PMID 17442357, 21837363, 24184595, 26585591, 36421005]; nickel ferrite [PMID 21382431, 25966046]; nickel subsulfide [PMID 20112989]; nickel sulfate [PMID 21776270, 23317420, 34612572, 35499276]; niclosamide [PMID 20215516, 23894143, 25634333, 25988281, 26116531, 26703449 and 3 more]; nicotinamide [PMID 25472572, 26712469]; nifedipine [PMID 10075388, 10695937, 36207783]; nilotinib [PMID 26549707].
BCL2 is affected by nimesulide [PMID 18564172, 19772912]; nimodipine [PMID 17490525]; nitric oxide [PMID 10828028, 15126337, 16980304]; nitrogen oxide [PMID 16041517]; nitroprusside [PMID 10203697, 15708893, 23665936]; nitroxoline [PMID 31638783]; nobiletin [PMID 29687528]; nocodazole [PMID 15907805, 28412508]; norfloxacin [PMID 32320760]; norwogonin [PMID 32862589]; o-anisidine [PMID 28089782]; obeticholic acid [PMID 27939613]; ochratoxin A [PMID 12700408, 20549612, 24755393, 29080797, 33465424, 33905761 and 4 more]; okadaic acid [PMID 18937299, 31926150]; olaparib [PMID 25531448]; oleanolic acid [PMID 22678527, 26612655, 31306688, 33465424, 34364837, 37345903]; oleic acid [PMID 32369900]; oligopeptide [PMID 24875536]; omacetaxine mepesuccinate [PMID 23980369, 31726078]; organotin compound [PMID 32525019]; oridonin [PMID 16019488, 31594861]; osthole [PMID 29319219, 31870840]; ouabain [PMID 31436044]; oxalic acid [PMID 37414240]; oxaliplatin [PMID 16024531, 23792648, 30031110, 36812960].
BCL2 is affected by oxidopamine [PMID 16480889, 21397656, 25446857, 28802652, 30707903, 31176653 and 1 more]; ozone [PMID 35430440, 35936665]; paclitaxel [PMID 7654318, 10502406, 10822281, 10861090, 10881025, 11160861 and 32 more]; pamidronate [PMID 10780527]; panobinostat [PMID 24435446, 26272509, 26733615, 27188386]; paracetamol [PMID 9444671, 12540782, 22093918, 26690555, 29067470, 33387578 and 1 more]; paraquat [PMID 12714668, 18836921, 22230393, 22678742, 25628599, 26074776 and 21 more]; parathion [PMID 36058312]; paricalcitol [PMID 15781666]; parthenolide [PMID 21928377]; pefloxacin [PMID 29275239]; pentanal [PMID 26079696]; peptide [PMID 23994092]; perfluorononanoic acid [PMID 32588087]; perfluorooctane-1-sulfonic acid [PMID 19468714, 21115943, 22976841, 23562911, 24616003, 26844784 and 4 more]; perfluorooctanoic acid [PMID 19468714, 28219760, 32971237, 34765786, 35066053, 35123991]; permethrin [PMID 28624474]; pevonedistat [PMID 24634471]; phenazine-1-carboxylic acid; phenethyl isothiocyanate [PMID 16054126]; phenylephrine [PMID 31605733]; phenytoin [PMID 10695937]; phloroglucinol [PMID 22796323]; phorbol 13-acetate 12-myristate [PMID 9295281, 10221278, 11139146, 11507057, 14975926, 15748703 and 7 more]; phosphatidylcholine(1+) [PMID 21695227].
BCL2 is affected by phylloquinone [PMID 20301194]; phytosphingosine [PMID 36334778]; picoxystrobin [PMID 33512557]; pimozide [PMID 12130671]; pinostrobin [PMID 37777166]; piperazine [PMID 28874085]; piperine [PMID 28341137, 30935902, 37244399]; platycodin D [PMID 20412017, 23236765, 24048756, 25532840]; poly(I:C) [PMID 21418039]; poly(amido amine) [PMID 19643170]; poly(ethylene glycol) [PMID 27021274]; poly(ethylene imine) [PMID 25988281]; polyphenol [PMID 12481898, 26800624, 30529121]; polysaccharide [PMID 23911803]; ponatinib [PMID 25053825]; porphyrins [PMID 26468117]; proanthocyanidin [PMID 29654773]; progesterone [PMID 15779298]; promethazine [PMID 31682805]; propofol [PMID 28804952]; propranolol [PMID 31838054]; propylparaben [PMID 24481588]; prostaglandin E2 [PMID 9443418]; pterostilbene [PMID 18852136, 20152895, 24936659, 31139082]; puerarin [PMID 16055262, 20416161, 35331853].
BCL2 is affected by puromycin [PMID 21244482]; pyrethrins [PMID 27939866]; pyrovalerone [PMID 28578026]; pyrroles [PMID 30543781]; pyrrolidine dithiocarbamate [PMID 12482581, 16139439, 21161674]; pyrroloquinoline quinone [PMID 24755484, 26276080]; quartz [PMID 27381660, 35506645]; quercetin [PMID 10437144, 11597122, 12672908, 14505808, 14688022, 15538571 and 50 more]; quercetin 4'-O-beta-D-glucopyranoside [PMID 32602595, 34116102]; quinazolines [PMID 21420390]; quinoxyfen [PMID 35564597]; quizartinib [PMID 25053825]; raloxifene hydrochloride [PMID 16009171, 16566921, 16973256, 17220163, 20945400, 28430601 and 1 more]; reactive oxygen species [PMID 17136320, 21420390, 23660334, 25800948, 26884717]; remdesivir [PMID 35417658]; riboflavin [PMID 12654180]; rifampicin [PMID 11958592, 31629065]; rigosertib [PMID 25472472]; ritonavir [PMID 19386116]; rocaglamide [PMID 31433962]; roflumilast [PMID 33757793]; ropinirole [PMID 18242171]; rosuvastatin calcium [PMID 20852871]; rotenone [PMID 16679036, 16815102, 18082360, 18817789, 19539006, 19723537 and 23 more]; rottlerin [PMID 22902833, 35995259].
BCL2 is affected by rubitecan [PMID 21695227]; rutin [PMID 15975156, 19557821, 28811126]; ruxolitinib [PMID 30012499]; safrole [PMID 21591240]; salubrinal [PMID 20686688]; sanguinarine [PMID 22215411, 24300172]; sappanchalcone [PMID 21963806, 32590072]; sarpogrelate [PMID 34560070, 35202708]; scoparone [PMID 37449671]; selenocystine [PMID 35863474]; selenomethylselenocysteine [PMID 19360359]; seliciclib [PMID 18501396]; sertraline [PMID 24194395]; sevoflurane [PMID 33171207, 35110470, 35174938, 35472370]; sibutramine [PMID 27838152]; silibinin [PMID 19834285, 21969006, 35158046]; silicon dioxide [PMID 21723938, 21766316, 22245848, 25351596, 32061152, 33749107]; silver molecular entity [PMID 21182908, 29306025, 29698629, 29703973, 36073799]; simvastatin [PMID 17241114, 17277159, 17901590, 18031796, 18521906, 20369390 and 2 more]; sirolimus [PMID 15571967, 19373661, 19764996, 19815708, 21410490, 29054700 and 3 more]; sirtinol [PMID 23881456, 28851138]; sodium arsenite [PMID 11035063, 12679051, 14514659, 16966277, 17645694, 18163546 and 44 more]; sodium chromate [PMID 14971655]; sodium dichromate [PMID 18544562, 19556603, 20298709, 28624442]; sodium disulfite [PMID 33957602, 35067933].
BCL2 is affected by sodium fluoride [PMID 21708216, 27871895, 28962382, 30225638, 35413380]; sorafenib [PMID 16109713, 17991738, 18512153, 19664330, 19878585, 20301194 and 4 more]; spermine [PMID 16151648]; sphingosine 1-phosphate [PMID 24399507, 24420784]; spiro compound [PMID 25320076]; stattic [PMID 24627483]; staurosporine [PMID 15907805, 35158046]; stavudine [PMID 9007205]; sterigmatocystin [PMID 32553934]; stilbenoid [PMID 25980588]; styrene [PMID 15212811]; styrene oxide [PMID 11230554]; sulfaphenazole [PMID 37414240]; sulforaphane [PMID 27878984]; sulindac [PMID 10223192, 15793875]; sulindac sulfide [PMID 18678619]; sunitinib [PMID 31533062]; surfactin peptide [PMID 19954742, 34850538]; syringic acid [PMID 33759321]; syringin [PMID 35580997]; tamibarotene [PMID 11201846, 15498508]; tamoxifen [PMID 10785588, 16051634, 17186241, 17343880, 17767197, 19330798 and 9 more]; tanespimycin [PMID 16923571, 28673683]; taurocholic acid [PMID 18512153]; tazarotene [PMID 16109552, 16196285].
BCL2 is affected by tebuconazole [PMID 26852204, 32735800]; temozolomide [PMID 19363609, 22530672, 30003979]; terazosin [PMID 12883741]; tert-butyl hydroperoxide [PMID 12782109, 15288519, 15569404, 17419000, 19772912, 20510348 and 7 more]; testosterone [PMID 10455518, 18030663, 21592394, 25714330, 27687055, 27866977]; tetrachloro-1,4-benzoquinone [PMID 26901245]; tetrachloroethene [PMID 12160929, 16010555]; tetrachlorohydroquinone [PMID 11064002]; tetrachloromethane [PMID 23994094, 25445725, 29522708, 32063085, 35202708]; tetrahydropalmatine [PMID 20109541]; tetrathiomolybdate(2-) [PMID 19323979, 37290678]; thalidomide [PMID 15867202, 15982930]; thapsigargin [PMID 22378314, 26677073, 30841431, 35028790, 35033536]; theophylline [PMID 8822937, 9312165, 10877050, 10891529, 15313391, 15645133]; thiostrepton [PMID 22321511]; thiram [PMID 15998240]; thymoquinone [PMID 21609759, 24289642, 29981725, 31298468, 31433961]; titanium dioxide [PMID 19486931, 20362650, 20381595, 23111874, 27226226, 27760801 and 3 more]; toosendanin [PMID 23111283]; topotecan [PMID 17132110]; tranexamic acid [PMID 19539006]; trans-piceid [PMID 28980048]; triacetin [PMID 30738890]; triazoles [PMID 32217108]; tributylstannane [PMID 23743147, 25743928, 26079211, 28707438, 33720505].
BCL2 is affected by tributyrin [PMID 11876963]; tricetin [PMID 31176653]; trichlorfon [PMID 19631781]; trichloroethene [PMID 12160929]; trichostatin A [PMID 16010430, 18709356, 19887557, 23770000, 24935251]; triclosan [PMID 30510588, 34681664]; trifluoperazine [PMID 21475906]; triphenyltin analog [PMID 25743928]; triptonide [PMID 28666825]; troglitazone [PMID 9671760, 15100737, 15767042, 16149072, 17143939, 20540935]; tubocurarine [PMID 16644063]; tunicamycin [PMID 17127020, 33545341]; tyrphostin AG 1478 [PMID 34724321]; umbelliferone [PMID 15964220]; ursodeoxycholic acid [PMID 17461466]; ursolic acid [PMID 16012738, 24802810, 28868958, 36587836]; usnic acid [PMID 22285236, 25078063, 31715134]; valproic acid [PMID 9098922, 19101580, 19351772, 23179753, 24935251, 25815518 and 1 more]; vanadyl sulfate [PMID 30407648]; vemurafenib [PMID 27169980]; venetoclax [PMID 26214592, 30647404, 37754227]; vinclozolin [PMID 36498866]; vindesine [PMID 19757172]; vorinostat [PMID 15173093, 15754201, 15897598, 16144943, 16377638, 17351739 and 8 more]; withaferin A [PMID 20438634, 21256832, 21964475].
BCL2 is affected by wogonin [PMID 20570612]; wortmannin [PMID 15142122, 21410490, 31173752]; xanthohumol [PMID 15995977, 23562496, 26297991, 35229981]; ytterbium [PMID 19632212]; zearalenone [PMID 28965971]; zebularine [PMID 19459041, 23320119]; zerumbone [PMID 16007145, 28987329]; zidovudine [PMID 9850737, 17696246, 29594326]; zinc dichloride [PMID 16624386, 17786326, 19714248]; zinc molecular entity [PMID 24035972]; zinc oxide [PMID 24614525, 27544635]; zinc sulfate [PMID 20096349]; zingerone [PMID 31476248]; zoledronic acid [PMID 18225567, 19036117, 19103299, 20349282, 24714768, 28871336 and 1 more]; zoxamide [PMID 35564597].
BCL2 is in a complex with BAD [PMID 14634621, 14681455]; BAX; BCL2L11 [PMID 14634621, 14681455, 25618543]; BECN1 [PMID 16799551]; BRD4; CDK9; ESR1; FOXO3; NFATC3; POLR2A; RELA; STAT3; TP53 [PMID 12667443]; VDAC1.